EC 3.1.1.73, feruloyl esterase (SABIO-RK enzyme)
Other names: 4-hydroxy-3-methoxycinnamoyl-sugar hydrolase; ferulic acid esterase, hydroxycinnamoyl esterase, hemicellulase accessory enzymes; FAE-III, cinnamoyl ester hydrolase, FAEA, cinnAE, FAE-I, FAE-II
Class: Hydrolases > Acting on ester bonds > Carboxylic ester hydrolases

Reactions measured:
- H2O + Methyl caffeate <-> Methanol + Caffeate
- H2O + Methyl ferulate <-> Methanol + Ferulate
- H2O + Methyl p-coumarate <-> Methanol + 4-Coumarate
- H2O + Methyl sinapate <-> Methanol + Sinapate
- H2O + 1-Naphthylbutanoic acid <-> Butanoate + alpha-Naphthol
- H2O + alpha-Naphthyl caprylate <-> Octanoate + alpha-Naphthol